Computational Evaluation of Bioactive Compounds from Colocasia affinis Schott as a Novel EGFR Inhibitor for Cancer Treatment
Computational Evaluation of Bioactive Compounds from Colocasia affinis Schott as a Novel EGFR Inhibitor for Cancer Treatment. Toheeb A Balogun, et al. Cancer Inform. 2021;20:11769351211049244. PMC8504293, F1

EGFR signaling pathway.
